Organism: Homo sapiens
Source: kinase.com, family

Members (8):
- MAP3K1, MAP3K15, MAP3K19, MAP3K2, MAP3K3, MAP3K4, MAP3K5, MAP3K6

Category: STE11